Fatty acid degradation in Ogataea polymorpha
Subsystem of hanpo-GEM, a genome-scale metabolic model of Ogataea polymorpha. It holds 65 reactions and 16 genes.

1. acetyl-CoA C-acyltransferase (palmitoyl-CoA), EC 2.3.1.16
   3-oxooctadecanoyl-CoA + CoA -> acetyl-CoA + palmitoyl-CoA  (peroxisome)
   Genes: Hanpo2_16634 or Hanpo2_93183

2. acyl-CoA oxidase (hexadecanoyl-CoA), EC 1.3.3.6
   oxygen + palmitoyl-CoA -> hexadec-2-enoyl-CoA + hydrogen peroxide  (peroxisome)
   Genes: Hanpo2_15513

3. acetyl-CoA C-acyltransferase (tetracosanoyl-CoA), EC 2.3.1.16
   3-oxohexacosanoyl-CoA + CoA -> acetyl-CoA + tetracosanoyl-CoA  (peroxisome)
   Genes: Hanpo2_16634 or Hanpo2_93183

4. acyl-CoA oxidase (tetracosanoyl-CoA), EC 1.3.3.6
   oxygen + tetracosanoyl-CoA -> hydrogen peroxide + trans-tetracos-2-enoyl-CoA  (peroxisome)
   Genes: Hanpo2_15513
   Evidence: PMID 12697341

5. acetyl-CoA C-acyltransferase (myristoyl-CoA), EC 2.3.1.16
   3-oxopalmitoyl-CoA + CoA -> acetyl-CoA + myristoyl-CoA  (peroxisome)
   Genes: Hanpo2_16634 or Hanpo2_93183
   KEGG R03991

6. acyl-CoA oxidase (tetradecanoyl-CoA), EC 1.3.3.6
   myristoyl-CoA + oxygen -> hydrogen peroxide + trans-tetradec-2-enoyl-CoA  (peroxisome)
   Genes: Hanpo2_15513

7. acetyl-CoA C-acetyltransferase, EC 2.3.1.9
   2 acetyl-CoA <-> acetoacetyl-CoA + CoA  (cytoplasm)
   Genes: Hanpo2_16634

8. acetyl-CoA C-acetyltransferase, EC 2.3.1.9
   2 acetyl-CoA <-> acetoacetyl-CoA + CoA  (mitochondrion)
   Genes: Hanpo2_16634

9. acetyl-CoA C-acyltransferase (lauroyl-CoA), EC 2.3.1.16
   3-oxotetradecanoyl-CoA + CoA -> acetyl-CoA + lauroyl-CoA  (peroxisome)
   Genes: Hanpo2_16634 or Hanpo2_93183
   KEGG R03858

10. acyl-CoA oxidase (dodecanoyl-CoA), EC 1.3.3.6
   lauroyl-CoA + oxygen -> hydrogen peroxide + trans-dodec-2-enoyl-CoA  (peroxisome)
   Genes: Hanpo2_15513

11. acetyl-CoA C-acyltransferase (octanoyl-CoA), EC 2.3.1.16
   3-oxodecanoyl-CoA + CoA -> acetyl-CoA + octanoyl-CoA  (peroxisome)
   Genes: Hanpo2_16634 or Hanpo2_93183
   KEGG R03778

12. acyl-CoA oxidase (octanoyl-CoA), EC 1.3.3.6
   octanoyl-CoA + oxygen -> hydrogen peroxide + trans-oct-2-enoyl-CoA  (peroxisome)
   Genes: Hanpo2_15513
   Evidence: PMID 12697341

13. acetyl-CoA C-acyltransferase (decanoyl-CoA), EC 2.3.1.16
   3-oxolauroyl-CoA + CoA -> acetyl-CoA + decanoyl-CoA  (peroxisome)
   Genes: Hanpo2_16634 or Hanpo2_93183
   KEGG R04742

14. acyl-CoA oxidase (decanoyl-CoA), EC 1.3.3.6
   decanoyl-CoA + oxygen -> hydrogen peroxide + trans-dec-2-enoyl-CoA  (peroxisome)
   Genes: Hanpo2_15513

15. acyl-CoA oxidase (hexacosanoyl-CoA), EC 1.3.3.6
   hexacosanoyl-CoA + oxygen -> hydrogen peroxide + trans-hexacos-2-enoyl-CoA  (peroxisome)
   Genes: Hanpo2_15513

16. mitochondrial alcohol dehydrogenase, EC 1.1.1.1
   acetaldehyde + H+ + NADH -> ethanol + NAD  (mitochondrion)
   Genes: Hanpo2_15412 or Hanpo2_82460 or OLD_rhto_RHTO_04708
   Evidence: PMID 12499363
   KEGG R00754

17. aldehyde dehydrogenase (2-methylbutanol, NAD), EC 1.1.1.-, 1.1.1.1, 1.1.1.284
   2-methylbutanal + H+ + NADH -> 2-methylbutanol + NAD  (cytoplasm)
   Genes: Hanpo2_15412 or Hanpo2_82460 or Hanpo2_97210
   Evidence: PMID 12702265

18. aldehyde dehydrogenase (2-methylbutanol, NAD), EC 1.1.1.1
   2-methylbutanal + H+ + NADH -> 2-methylbutanol + NAD  (mitochondrion)
   Genes: Hanpo2_15412 or Hanpo2_82460 or OLD_rhto_RHTO_04708
   Evidence: PMID 12499363

19. aldehyde dehydrogenase (2-phenylethanol, NAD), EC 1.1.1.-, 1.1.1.1, 1.1.1.284
   H+ + NADH + phenylacetaldehyde -> 2-phenylethanol + NAD  (cytoplasm)
   Genes: Hanpo2_15412 or Hanpo2_82460 or Hanpo2_97210
   Evidence: PMID 12702265
   KEGG R02611

20. aldehyde dehydrogenase (2-phenylethanol, NAD), EC 1.1.1.1
   H+ + NADH + phenylacetaldehyde -> 2-phenylethanol + NAD  (mitochondrion)
   Genes: Hanpo2_15412 or Hanpo2_82460 or OLD_rhto_RHTO_04708
   Evidence: PMID 12499363
   KEGG R02611

21. aldehyde dehydrogenase (acetylaldehyde, NAD), EC 1.2.1.5
   acetaldehyde + H2O + NAD -> acetate + 2 H+ + NADH  (mitochondrion)
   Genes: Hanpo2_16764 or Hanpo2_50694 or Hanpo2_92047 or Hanpo2_92307 or Hanpo2_94101
   Evidence: PMID 15256563
   KEGG R00710

22. aldehyde dehydrogenase (acetylaldehyde, NADP), EC 1.2.1.5
   acetaldehyde + H2O + NADP(+) -> acetate + 2 H+ + NADPH  (mitochondrion)
   Genes: Hanpo2_16609 or Hanpo2_16656 or Hanpo2_16764 or Hanpo2_50694 or Hanpo2_92047 or Hanpo2_92307 or Hanpo2_94101
   Evidence: PMID 15256563
   KEGG R00711

23. aldehyde dehydrogenase (indole-3-acetaldehyde, NAD), EC 1.2.1.5
   H2O + indol-3-ylacetaldehyde + NAD -> 2 H+ + indole-3-acetate + NADH  (mitochondrion)
   Genes: Hanpo2_16764 or Hanpo2_50694 or Hanpo2_92047 or Hanpo2_92307 or Hanpo2_94101
   KEGG R02678

24. aldehyde dehydrogenase (indole-3-acetaldehyde, NADP), EC 1.2.1.4
   H2O + indol-3-ylacetaldehyde + NADP(+) -> 2 H+ + indole-3-acetate + NADPH  (cytoplasm)
   Genes: Hanpo2_16609 or Hanpo2_16764 or Hanpo2_50694 or Hanpo2_92047 or Hanpo2_92307 or Hanpo2_94101

25. aldehyde dehydrogenase (indole-3-acetaldehyde, NADP), EC 1.2.1.5
   H2O + indol-3-ylacetaldehyde + NADP(+) -> 2 H+ + indole-3-acetate + NADPH  (mitochondrion)
   Genes: Hanpo2_16609 or Hanpo2_16656 or Hanpo2_16764 or Hanpo2_50694 or Hanpo2_92047 or Hanpo2_92307 or Hanpo2_94101
   Evidence: PMID 9675847

26. aldehyde dehydrogenase (isoamyl alcohol, NAD), EC 1.1.1.-, 1.1.1.1, 1.1.1.284
   3-methylbutanal + H+ + NADH -> isoamylol + NAD  (cytoplasm)
   Genes: Hanpo2_15412 or Hanpo2_82460 or Hanpo2_97210
   Evidence: PMID 12702265
   KEGG R05685

27. aldehyde dehydrogenase (isoamyl alcohol, NAD), EC 1.1.1.1
   3-methylbutanal + H+ + NADH -> isoamylol + NAD  (mitochondrion)
   Genes: Hanpo2_15412 or Hanpo2_82460 or OLD_rhto_RHTO_04708
   Evidence: PMID 12499363
   KEGG R05685

28. aldehyde dehydrogenase (isobutyl alcohol, NAD), EC 1.1.1.-, 1.1.1.1, 1.1.1.284
   H+ + isobutyraldehyde + NADH -> isobutanol + NAD  (cytoplasm)
   Genes: Hanpo2_15412 or Hanpo2_82460 or Hanpo2_97210
   Evidence: PMID 12702265

29. aldehyde dehydrogenase (isobutyl alcohol, NAD), EC 1.1.1.1
   H+ + isobutyraldehyde + NADH -> isobutanol + NAD  (mitochondrion)
   Genes: Hanpo2_15412 or Hanpo2_82460 or OLD_rhto_RHTO_04708
   Evidence: PMID 12499363

30. aldehyde dehydrogenase (tryptophol, NAD), EC 1.1.1.-, 1.1.1.1, 1.1.1.284
   H+ + indol-3-ylacetaldehyde + NADH -> NAD + tryptophol  (cytoplasm)
   Genes: Hanpo2_15412 or Hanpo2_82460 or Hanpo2_97210
   Evidence: PMID 12702265
   KEGG R02679

31. aldehyde dehydrogenase (tryptophol, NAD), EC 1.1.1.1
   H+ + indol-3-ylacetaldehyde + NADH -> NAD + tryptophol  (mitochondrion)
   Genes: Hanpo2_15412 or Hanpo2_82460 or OLD_rhto_RHTO_04708
   Evidence: PMID 12499363
   KEGG R02679

32. Aminobutyraldehyde dehydrogenase, EC 1.2.1.5
   4-aminobutanal + H2O + NAD -> gamma-aminobutyrate + 2 H+ + NADH  (mitochondrion)
   Genes: Hanpo2_16764 or Hanpo2_50694 or Hanpo2_92047 or Hanpo2_92307 or Hanpo2_94101
   KEGG R02549

33. formaldehyde dehydrogenase, EC 1.1.1.-, 1.1.1.1, 1.1.1.284
   formaldehyde + glutathione + NAD -> H+ + NADH + S-formylglutathione  (cytoplasm)
   Genes: Hanpo2_97210

34. acyl-CoA oxidase (palmitoleoyl-CoA), EC 1.3.3.6
   oxygen + palmitoleoyl-CoA(4-) -> hydrogen peroxide + trans-2,cis-9-hexadecadienoyl-CoA  (peroxisome)
   Genes: Hanpo2_15513
   Evidence: PMID 12697341

35. acyl-CoA oxidase (oleoyl-CoA), EC 1.3.3.6
   oleoyl-CoA + oxygen -> hydrogen peroxide + trans-2,cis-9-octadecadienoyl-CoA  (peroxisome)
   Genes: Hanpo2_15513
   Evidence: PMID 12697341

36. acetyl-CoA C-acyltransferase (acetyl-CoA), EC 2.3.1.16
   CoA + acetoacetyl-CoA -> 2 acetyl-CoA  (peroxisome)
   Genes: Hanpo2_16634 or Hanpo2_93183
   Evidence: PMID 12697341

37. acetyl-CoA C-acyltransferase (butanoyl-CoA), EC 2.3.1.16
   CoA + 3-oxohexanoyl-CoA -> acetyl-CoA + butanoyl-CoA  (peroxisome)
   Genes: Hanpo2_16634 or Hanpo2_93183
   Evidence: PMID 12697341

38. acyl-CoA oxidase (butanoyl-CoA), EC 1.3.3.6
   oxygen + butanoyl-CoA -> hydrogen peroxide + but-2-enoyl-CoA  (peroxisome)
   Genes: Hanpo2_15513
   Evidence: PMID 12697341

39. acetyl-CoA C-acyltransferase (hexanoyl-CoA), EC 2.3.1.16
   CoA + 3-oxooctanoyl-CoA -> acetyl-CoA + hexanoyl-CoA  (peroxisome)
   Genes: Hanpo2_16634 or Hanpo2_93183
   Evidence: PMID 12697341

40. acyl-CoA oxidase (hexanoyl-CoA), EC 1.3.3.6
   oxygen + hexanoyl-CoA -> hydrogen peroxide + trans-hex-2-enoyl-CoA  (peroxisome)
   Genes: Hanpo2_15513
   Evidence: PMID 12697341

41. acetyl-CoA C-acyltransferase (stearoyl-CoA), EC 2.3.1.16
   CoA + 3-oxoicosanoyl-CoA -> acetyl-CoA + stearoyl-CoA  (peroxisome)
   Genes: Hanpo2_16634 or Hanpo2_93183
   Evidence: PMID 12697341

42. acyl-CoA oxidase (octadecanoyl-CoA), EC 1.3.3.6
   oxygen + stearoyl-CoA -> hydrogen peroxide + trans-octadec-2-enoyl-CoA  (peroxisome)
   Genes: Hanpo2_15513

43. acetyl-CoA C-acyltransferase (icosanoyl-CoA), EC 2.3.1.16
   CoA + 3-oxodocosanoyl-CoA -> acetyl-CoA + icosanoyl-CoA  (peroxisome)
   Genes: Hanpo2_16634 or Hanpo2_93183
   Evidence: PMID 12697341

44. acyl-CoA oxidase (icosanoyl-CoA), EC 1.3.3.6
   oxygen + icosanoyl-CoA -> hydrogen peroxide + trans-icos-2-enoyl-CoA  (peroxisome)
   Genes: Hanpo2_15513
   Evidence: PMID 12697341

45. acetyl-CoA C-acyltransferase (docosanoyl-CoA), EC 2.3.1.16
   CoA + 3-oxotetracosanoyl-CoA -> acetyl-CoA + docosanoyl-CoA  (peroxisome)
   Genes: Hanpo2_16634 or Hanpo2_93183
   Evidence: PMID 12697341

46. acyl-CoA oxidase (docosanoyl-CoA), EC 1.3.3.6
   oxygen + docosanoyl-CoA -> hydrogen peroxide + trans-docos-2-enoyl-CoA  (peroxisome)
   Genes: Hanpo2_15513
   Evidence: PMID 12697341

47. acetyl-CoA C-acyltransferase (cis-tetradec-7-enoyl-CoA), EC 2.3.1.16
   CoA + 3-oxo-cis-hexadec-9-enoyl-CoA -> acetyl-CoA + cis-tetradec-7-enoyl-CoA  (peroxisome)
   Genes: Hanpo2_16634 or Hanpo2_93183
   Evidence: PMID 12697341

48. acyl-CoA oxidase (cis-tetradec-7-enoyl-CoA), EC 1.3.3.6
   oxygen + cis-tetradec-7-enoyl-CoA -> hydrogen peroxide + trans-2,cis-7-tetradecadienoyl-CoA  (peroxisome)
   Genes: Hanpo2_15513
   Evidence: PMID 12697341

49. acetyl-CoA C-acyltransferase (cis-dodec-5-enoyl-CoA), EC 2.3.1.16
   CoA + 3-oxo-cis-tetradec-7-enoyl-CoA -> acetyl-CoA + cis-dodec-5-enoyl-CoA  (peroxisome)
   Genes: Hanpo2_16634 or Hanpo2_93183
   Evidence: PMID 12697341

50. acyl-CoA oxidase (cis-dodec-5-enoyl-CoA), EC 1.3.3.6
   oxygen + cis-dodec-5-enoyl-CoA -> hydrogen peroxide + trans-2,cis-5-dodecadienoyl-CoA  (peroxisome)
   Genes: Hanpo2_15513
   Evidence: PMID 12697341

51. delta3,delta2-enoyl-CoA isomerase (trans-2,cis-5-dodecadienoyl-CoA), EC 5.3.3.8
   trans-2,cis-5-dodecadienoyl-CoA -> trans-3,cis-5-dodecadienoyl-CoA  (peroxisome)
   Genes: Hanpo2_94867
   Evidence: PMID 12697341

52. acetyl-CoA C-acyltransferase (cis-dec-3-enoyl-CoA), EC 2.3.1.16
   CoA + 3-oxo-cis-dodec-5-enoyl-CoA -> acetyl-CoA + cis-dec-3-enoyl-CoA  (peroxisome)
   Genes: Hanpo2_16634 or Hanpo2_93183
   Evidence: PMID 12697341

53. delta3,delta2-enoyl-CoA isomerase (cis-dec-3-enoyl-CoA), EC 5.3.3.8
   cis-dec-3-enoyl-CoA -> trans-dec-2-enoyl-CoA  (peroxisome)
   Genes: Hanpo2_94867
   Evidence: PMID 12697341

54. acetyl-CoA C-acyltransferase (cis-hexadec-7-enoyl-CoA), EC 2.3.1.16
   CoA + 3-oxo-cis-octadec-9-enoyl-CoA -> acetyl-CoA + cis-hexadec-7-enoyl-CoA  (peroxisome)
   Genes: Hanpo2_16634 or Hanpo2_93183
   Evidence: PMID 12697341

55. acyl-CoA oxidase (cis-hexadec-7-enoyl-CoA), EC 1.3.3.6
   oxygen + cis-hexadec-7-enoyl-CoA -> hydrogen peroxide + trans-2,cis-7-hexadecadienoyl-CoA  (peroxisome)
   Genes: Hanpo2_15513
   Evidence: PMID 12697341

56. acetyl-CoA C-acyltransferase (cis-tetradec-5-enoyl-CoA), EC 2.3.1.16
   CoA + 3-oxo-cis-hexadec-7-enoyl-CoA -> acetyl-CoA + cis-tetradec-5-enoyl-CoA  (peroxisome)
   Genes: Hanpo2_16634 or Hanpo2_93183
   Evidence: PMID 12697341

57. acyl-CoA oxidase (cis-tetradec-5-enoyl-CoA), EC 1.3.3.6
   oxygen + cis-tetradec-5-enoyl-CoA -> hydrogen peroxide + trans-2,cis-5-tetradecadienoyl-CoA  (peroxisome)
   Genes: Hanpo2_15513
   Evidence: PMID 12697341

58. delta3,delta2-enoyl-CoA isomerase (trans-2,cis-5-tetradecadienoyl-CoA), EC 5.3.3.8
   trans-2,cis-5-tetradecadienoyl-CoA -> trans-3,cis-5-tetradecadienoyl-CoA  (peroxisome)
   Genes: Hanpo2_94867
   Evidence: PMID 12697341

59. acetyl-CoA C-acyltransferase (cis-dodec-3-enoyl-CoA), EC 2.3.1.16
   CoA + 3-oxo-cis-tetradec-5-enoyl-CoA -> acetyl-CoA + cis-dodec-3-enoyl-CoA  (peroxisome)
   Genes: Hanpo2_16634 or Hanpo2_93183
   Evidence: PMID 12697341

60. delta3,delta2-enoyl-CoA isomerase (cis-dodec-3-enoyl-CoA), EC 5.3.3.8
   cis-dodec-3-enoyl-CoA -> trans-dodec-2-enoyl-CoA  (peroxisome)
   Genes: Hanpo2_94867
   Evidence: PMID 12697341

61. delta3,delta2-enoyl-CoA isomerase (trans-dodec-3-enoyl-CoA), EC 5.3.3.8
   trans-dodec-3-enoyl-CoA -> trans-dodec-2-enoyl-CoA  (peroxisome)
   Genes: Hanpo2_94867
   Evidence: PMID 12697341

62. delta3,delta2-enoyl-CoA isomerase (trans-tetradec-3-enoyl-CoA), EC 5.3.3.8
   trans-tetradec-3-enoyl-CoA -> trans-tetradec-2-enoyl-CoA  (peroxisome)
   Genes: Hanpo2_94867
   Evidence: PMID 12697341

63. alcohol dehydrogenase (ethanol to acetaldehyde), EC 1.1.1.1
   ethanol + NAD -> acetaldehyde + H+ + NADH  (cytoplasm)
   Genes: Hanpo2_15412 or Hanpo2_82460 or OLD_rhto_RHTO_00513
   Evidence: PMID 12702265
   KEGG R00754

64. aldehyde dehydrogenase (acetaldehyde, NADP), EC 1.2.1.4
   acetaldehyde + H2O + NADP(+) -> acetate + 2 H+ + NADPH  (cytoplasm)
   Genes: Hanpo2_16609 or Hanpo2_16764 or Hanpo2_50694 or Hanpo2_92047 or Hanpo2_92307 or Hanpo2_94101
   Evidence: PMID 15256563
   KEGG R00711

65. alcohol dehydrogenase, (acetaldehyde to ethanol), EC 1.1.1.1
   acetaldehyde + H+ + NADH -> ethanol + NAD  (cytoplasm)
   Genes: Hanpo2_15412 or Hanpo2_82460
   Evidence: PMID 12499363
   KEGG R00754

Genes: Hanpo2_16634, Hanpo2_93183, Hanpo2_15513, Hanpo2_15412, Hanpo2_82460, OLD_rhto_RHTO_00513, OLD_rhto_RHTO_04708, Hanpo2_97210, Hanpo2_16609, Hanpo2_16764, Hanpo2_50694, Hanpo2_92047, Hanpo2_92307, Hanpo2_94101, Hanpo2_16656, Hanpo2_94867